Organism: Pseudomonas aeruginosa PAO1
Location: Cytoplasmic
General function: regulation of transcription, DNA-templated, signal transduction
Specific function: transcription factor binding, DNA binding, sequence-specific DNA binding, ATP binding, signal transducer activity

Gene Ontology:
Function: transcription factor binding; DNA binding; sequence-specific DNA binding; ATP binding; signal transducer activity
Process: regulation of transcription, DNA-templated; signal transduction

Protein: probable transcriptional regulator (PA1196)